Pathway figure: MSCs mitochondrial transfer–mediated immunoregulatory network
Paper: From mitochondria to immune networks: new mesenchymal stem cell strategies to treat periodontitis. Xinyu Wang, et al. Stem Cell Res Ther. 2025;16(NA). PMC12395648, F3
Automatic matches of the figure's words to Homo sapiens gene names (unchecked): MTOR, MSC, FOXP3
Automatic matches of the figure's words to Mus musculus gene names (unchecked): Mtor, Msc, Foxp3, Hif1a

Caption: MSCs mitochondrial transfer–mediated immunoregulatory network. (a) MSCs transfer mitochondria to neutrophils to restore mitochondrial function, reduce NETs release, and weaken NETs-driven Th17 differentiation, which helps lower Th17 cell numbers. (b) Healthy exogenous mitochondria transfer can reduce ROS levels and activate the mTOR pathway to boost NK cell cytotoxicity, and MSCs mitochondrial transfer may have a similar effect. (c) Macrophages that take up mitochondria from MSCs show reduced M1 polarization, increased M2 polarization, and higher IL-10 production to suppress inflammation. Mitochondrial transfer boosts OXPHOS, which supports M2 polarization, so MSCs likely regulate macrophages by this mechanism. (d) Higher OXPHOS and lower ROS help B cells become Bregs that secrete IL-10. Mitochondrial transfer can create the same conditions, so MSCs may regulate B cells this way. (e) Mitochondria transferred from MSCs to T cells have been found to reduce Th17 cells and increase Treg cells by stabilizing FoxP3 and reducing ROS. As mitochondrial transfer boosts the TCA cycle and reduces glycolysis, we suggest that it also regulates the Th17/Treg ratio through this metabolic shift, leading to reduced levels of IL-17, TNF-α, and IFN-γ. Bisedese, MSCs can transfer mitochondria into Th1 cells, down-regulate the transcription factor T-bet, and reduce secretion of IFN-γ, helping to regulate inflammation
